Curated chemical-gene interactions, Comparative Toxicogenomics Database
Organism: Rattus norvegicus

Interactions in context:
- GSTT1 protein affects the metabolism of and results in increased activity of the compound (PMID 15790493)

Compound: 1,3-dichloro-1-propene (MeSH C023891)
